A drug

Properties:
  Formula: C11H16N2O
  Exact mass: 192.1263
  Mol weight: 192.2575

Efficacy:
  Antiarrhythmic, Sodium channel blocker

Targets:
  SCN1A
  SCN2A
  SCN3A
  SCN4A
  SCN5A
  SCN8A
  SCN9A
  SCN10A
  SCN11A

Pathways of the targets:
  Adrenergic signaling in cardiomyocytes (hsa04261)
  Dopaminergic synapse (hsa04728)

Interactions:
  Drug interaction

Class:
  Cardiovascular agent
  DG01653  Antiarrhythmics
  DG01652  Class I antiarrhythmic agent
  DG01651  Class Ib antiarrhythmic agent

The drug described above: Tocainide (USAN/INN)
KEGG drug D06172

Classification:
  Anatomical Therapeutic Chemical (ATC) classification > C CARDIOVASCULAR SYSTEM > C01 CARDIAC THERAPY > C01B ANTIARRHYTHMICS, CLASS I AND III > C01BB Antiarrhythmics, class Ib > C01BB03 Tocainide
  Drug groups > Cardiovascular agent > DG01653  Antiarrhythmics > DG01652  Class I antiarrhythmic agent > DG01651  Class Ib antiarrhythmic agent > DG00198  Tocainide
  Target-based classification of drugs > Ion channels > Voltage-gated ion channels > Sodium channels > SCN1A
  Target-based classification of drugs > Ion channels > Voltage-gated ion channels > Sodium channels > SCN2A
  Target-based classification of drugs > Ion channels > Voltage-gated ion channels > Sodium channels > SCN3A
  Target-based classification of drugs > Ion channels > Voltage-gated ion channels > Sodium channels > SCN4A
  Target-based classification of drugs > Ion channels > Voltage-gated ion channels > Sodium channels > SCN5A
  Target-based classification of drugs > Ion channels > Voltage-gated ion channels > Sodium channels > SCN8A
  Target-based classification of drugs > Ion channels > Voltage-gated ion channels > Sodium channels > SCN9A
  Target-based classification of drugs > Ion channels > Voltage-gated ion channels > Sodium channels > SCN10A
  Target-based classification of drugs > Ion channels > Voltage-gated ion channels > Sodium channels > SCN11A

Comment:
  Same as: C07142
  ATC code: C01BB03
  Chemical structure group: DG00198

Cross-references:
  CAS: 41708-72-9
  PubChem: 47207830
  ChEBI: 9611
  LigandBox: D06172
  NIKKAJI: J16.873D
